# tRNA-queuosine alpha-mannosyltransferase
KEGG ortholog K28820
Symbol: QTMAN, GTDC1
EC: 2.4.1.110

[Genes in model organisms]
  Homo sapiens (human): QTMAN
  Drosophila melanogaster (fruit fly): CG15914
  Rattus norvegicus (rat): Qtman
